CSF1
Type: protein
Organism: Homo sapiens
Identifier: P09603
Protein name: Macrophage colony-stimulating factor 1

Targets:
1. CSF1 up-regulates M2_polarization (phenotype) (indirect). PMID 33505964
2. CSF1 up-regulates the activity of CSF1R by binding. PMID 39416792, PMID 24890514
3. CSF1 up-regulates CSF2RA by binding. PMID 10572088
4. CSF1 up-regulates CSF3R by binding. PMID 16492764